A KEGG ortholog group

[Reactions catalysed]
- 3,4-Dihydroxyphenylacetate + Oxygen <=> 2-Hydroxy-5-carboxymethylmuconate semialdehyde (R03303)

[Pathways]
- Tyrosine metabolism (map00350)
- Metabolic pathways (map01100)
- Microbial metabolism in diverse environments (map01120)
- Degradation of aromatic compounds (map01220)

[Modules]
- Homoprotocatechuate degradation, homoprotocatechuate => 2-oxohept-3-enedioate (M00533)

[Functional classification]
- Enzymes > 1. Oxidoreductases > 1.13  Acting on single donors with incorporation of molecular oxygen (oxygenases) > 1.13.11  With incorporation of two atoms of oxygen > 1.13.11.15  this ortholog

Name of this ortholog: 3,4-dihydroxyphenylacetate 2,3-dioxygenase
KEGG ortholog K00455
Symbol: hpaD, hpcB
EC: 1.13.11.15

[Genes in model organisms]
- Pseudomonas aeruginosa PAO1: hpcB

[Cross-references]
- COG: COG3384
- GO: 0008687

[References]
- Roper DI and Cooper RA. Subcloning and nucleotide sequence of the 3,4-dihydroxyphenylacetate (homoprotocatechuate) 2,3-dioxygenase gene from Escherichia coli C. FEBS Lett 275:53-7 (1990) PMID:2261999
